Reaction: NADH + (9Z)-hexadecenoate + 2 H(+) = 9Z-Hexadecenal + NAD(+) + H2O
Mass and charge balanced.
Compounds:
- NADH (MNXM10; chebi:57945), C21H27N7O14P2, charge -2, SMILES NC(=O)C1=CN([C@@H]2O[C@H](COP(=O)([O-])OP(=O)([O-])OC[C@H]3O[C@@H](N4C=NC5=C4N=CN=C5N)[C@H](O)[C@@H]3O)[C@@H](O)[C@H]2O)C=CC1
- (9Z)-hexadecenoate (MNXM1107900; chebi:32372), C16H29O2, charge -1, SMILES CCCCCC/C=C\CCCCCCCC(=O)[O-]
- H(+) (MNXM1; mnx:PROTON), H, charge 1, SMILES [H+]
- 9Z-Hexadecenal (MNXM1107959; chebi:179683), C16H30O, charge 0, SMILES CCCCCC/C=C\CCCCCCCC=O
- NAD(+) (MNXM8; chebi:57540), C21H26N7O14P2, charge -1, SMILES NC(=O)C1=CC=C[N+]([C@@H]2O[C@H](COP(=O)([O-])OP(=O)([O-])OC[C@H]3O[C@@H](N4C=NC5=C4N=CN=C5N)[C@H](O)[C@@H]3O)[C@@H](O)[C@H]2O)=C1
- H2O (WATER; mnx:WATER), H2O, charge 0, SMILES [H]O[H]

The same reaction in each source database:
- SABIO-RK: NAD+ + H2O + cis-9-Hexadecenal = NADH + H+ + Palmitoleic acid

Names: long-chain-aldehyde dehydrogenase
EC numbers: 1.2.1.48 (long-chain-aldehyde dehydrogenase)
Source identifiers: SABIO-RK 6798
MetaNetX MNXR132956
